A compound

Properties
- Formula: C12H17NO
- Exact mass: 191.1310
- Mol weight: 191.27

This compound is N,N-Diethylphenylacetamide.
KEGG compound C10938
Also called: DEPA

Cross-references
- CAS: 2431-96-1
- PubChem: 13121
- ChEBI: 195905 27643
- J-GLOBAL: J80.484C
